Transcription factor: CXCL11 (C-X-C motif chemokine ligand 11)
Species: Homo sapiens
Database: OmniPath curated transcription factor targets

Targets, with the resources that list them (1):
- IRF3 (interferon regulatory factor 3): KEGG
